MNXR178263: RXN-7697.d

Reaction: malonyl-CoA (MNXM1106093) + Fatty-Acyl-CoA (MNXM729262) = CO2 (MNXM13) + 3-KETOACYL-COA (MNXM484281) + CoA (MNXM727276)
Not balanced or not checked.
Compounds:
- malonyl-CoA (MNXM1106093; chebi:57384), C24H33N7O19P3S, charge -5, SMILES CC(C)(COP(=O)([O-])OP(=O)([O-])OC[C@H]1O[C@@H](N2C=NC3=C2N=CN=C3N)[C@H](O)[C@@H]1OP(=O)([O-])[O-])[C@@H](O)C(=O)NCCC(=O)NCCSC(=O)CC(=O)[O-]
- Fatty-Acyl-CoA (MNXM729262; seedM:cpd27059), C22H31N7O17P3S*, charge -4, SMILES [*]C(=O)SCCNC(=O)CCNC(=O)[C@H](O)C(C)(C)COP(=O)([O-])OP(=O)([O-])OC[C@H]1O[C@@H](N2C=NC3=C(N)N=CN=C32)[C@H](O)[C@@H]1OP(=O)([O-])[O-]
- CO2 (MNXM13; chebi:16526), CO2, charge 0, SMILES O=C=O
- 3-KETOACYL-COA (MNXM484281; seedM:cpd22026), C25H35N7O18P3S*, charge -4, SMILES [*]CC(=O)CC(=O)SCCNC(=O)CCNC(=O)[C@H](O)C(C)(C)COP(=O)([O-])OP(=O)([O-])OC[C@H]1O[C@@H](N2C=NC3=C(N)N=CN=C32)[C@H](O)[C@@H]1OP(=O)([O-])[O-]
- CoA (MNXM727276; chebi:57287), C21H32N7O16P3S, charge -4, SMILES CC(C)(COP(=O)([O-])OP(=O)([O-])OC[C@H]1O[C@@H](N2C=NC3=C2N=CN=C3N)[C@H](O)[C@@H]1OP(=O)([O-])[O-])[C@@H](O)C(=O)NCCC(=O)NCCS
EC numbers: 2.3.1.-

The same reaction in each source database:
- ModelSEED rxn28354 (RXN-7697.d): Malonyl-CoA + Fatty-Acyl-CoA = CoA + CO2 + 3-KETOACYL-COA
